MNXR168173: proline dehydrogenase

Reaction: a ubiquinone + L-proline = a ubiquinol + (S)-1-pyrroline-5-carboxylate
Not balanced or not checked.
Compounds:
- a ubiquinone (MNXM1088977; rheaP:9565)
- L-proline (MNXM114; chebi:60039), C5H9NO2, charge 0, SMILES O=C([O-])[C@@H]1CCC[NH2+]1
- a ubiquinol (MNXM1088978; rheaP:9566)
- (S)-1-pyrroline-5-carboxylate (MNXM1105060; chebi:17388), C5H6NO2, charge -1, SMILES O=C([O-])[C@@H]1CCC=N1
EC numbers: 1.5.5.2 (proline dehydrogenase)

The same reaction in each source database:
- Rhea 42416: a ubiquinone + L-proline = (S)-1-pyrroline-5-carboxylate + a ubiquinol + H(+)
